EP300 (Homo sapiens): relations recorded in PhosphoSitePlus

EP300 has its phosphorylation controlled by AKT1 [PMID 11116148, 16024795, 16926151, 17623675, 23275565, 30991141 and 1 more]; ATM [PMID 20471956, 21108945, 29590107]; CDK1 [PMID 18452278, 19413330, 19664994, 19664995, 21406692, 21413766 and 10 more]; HIPK2 [PMID 16917507, 17623675, 18695000, 23782693, 29394256]; MAPK1 [PMID 17623675, 18452278, 19413330, 19664994, 19664995, 21406692 and 17 more]; MAPK11 [PMID 22424773, 22465714, 23749302, 24719451, 25159151, 27251275 and 1 more]; MAPK3 [PMID 18452278, 19413330, 19664994, 19664995, 21406692, 21413766 and 10 more]; PRKAA1 [PMID 11020388, 11518699, 12379484, 15006641, 21940946, 22465714 and 6 more]; PRKCA [PMID 11020388, 11518699, 12379484, 15006641, 21940946, 22465714 and 6 more]; PRKCD [PMID 11020388, 11518699, 12379484, 15006641, 21940946, 22465714 and 6 more]; PRKCI [PMID 11020388, 11518699, 12379484, 15006641, 21940946, 22465714 and 6 more]; RPS6KA6 [PMID 11020388, 11518699, 12379484, 15006641, 21940946, 22465714 and 6 more].
EP300 has its state changed by AKT1 [PMID 11116148, 14612449, 16024795, 16926151, 17623675, 23275565 and 2 more].